(2E,12Z,15Z,18Z,21Z,24Z,27Z)-triacontaheptaenoyl-CoA + NADPH + H(+) = (12Z,15Z,18Z,21Z,24Z,27Z)-triacontahexaenoyl-CoA + NADP(+)
Rhea reaction RHEA:39607

Left side:
- (2E,12Z,15Z,18Z,21Z,24Z,27Z)-triacontaheptaenoyl-CoA [(2E,12Z,15Z,18Z,21Z,24Z,27Z)-triacontaheptaenoyl-CoA(4−)]: CHEBI:76497; formula C51H76N7O17P3S, charge -4; SMILES CC/C=C\C/C=C\C/C=C\C/C=C\C/C=C\C/C=C\CCCCCCCC/C=C/C(=O)SCCNC(=O)CCNC(=O)[C@H](O)C(C)(C)COP(=O)([O-])OP(=O)([O-])OC[C@H]1O[C@@H](n2cnc3c(N)ncnc32)[C@H](O)[C@@H]1OP(=O)([O-])[O-]
- NADPH [NADPH(4−)]: CHEBI:57783; formula C21H26N7O17P3, charge -4; SMILES NC(=O)C1=CN([C@@H]2O[C@H](COP(=O)([O-])OP(=O)([O-])OC[C@H]3O[C@@H](n4cnc5c(N)ncnc54)[C@H](OP(=O)([O-])[O-])[C@@H]3O)[C@@H](O)[C@H]2O)C=CC1
- H(+) [hydron]: CHEBI:15378; formula H, charge 1; SMILES [H+]
Right side:
- (12Z,15Z,18Z,21Z,24Z,27Z)-triacontahexaenoyl-CoA [(12Z,15Z,18Z,21Z,24Z,27Z)-triacontahexaenoyl-CoA(4−)]: CHEBI:74315; formula C51H78N7O17P3S, charge -4; SMILES CC/C=C\C/C=C\C/C=C\C/C=C\C/C=C\C/C=C\CCCCCCCCCCC(=O)SCCNC(=O)CCNC(=O)[C@H](O)C(C)(C)COP(=O)([O-])OP(=O)([O-])OC[C@H]1O[C@@H](n2cnc3c(N)ncnc32)[C@H](O)[C@@H]1OP(=O)([O-])[O-]
- NADP(+) [NADP(3−)]: CHEBI:58349; formula C21H25N7O17P3, charge -3; SMILES NC(=O)c1ccc[n+]([C@@H]2O[C@H](COP(=O)([O-])OP(=O)([O-])OC[C@H]3O[C@@H](n4cnc5c(N)ncnc54)[C@H](OP(=O)([O-])[O-])[C@@H]3O)[C@@H](O)[C@H]2O)c1
Reaction SMILES (left to right): CC/C=C\C/C=C\C/C=C\C/C=C\C/C=C\C/C=C\CCCCCCCC/C=C/C(=O)SCCNC(=O)CCNC(=O)[C@H](O)C(C)(C)COP(=O)([O-])OP(=O)([O-])OC[C@H]1O[C@@H](N2C=NC3=C2N=CN=C3N)[C@H](O)[C@@H]1OP(=O)([O-])[O-].NC(=O)C1=CN([C@@H]2O[C@H](COP(=O)([O-])OP(=O)([O-])OC[C@H]3O[C@@H](N4C=NC5=C4N=CN=C5N)[C@H](OP(=O)([O-])[O-])[C@@H]3O)[C@@H](O)[C@H]2O)C=CC1.[H+]>>CC/C=C\C/C=C\C/C=C\C/C=C\C/C=C\C/C=C\CCCCCCCCCCC(=O)SCCNC(=O)CCNC(=O)[C@H](O)C(C)(C)COP(=O)([O-])OP(=O)([O-])OC[C@H]1O[C@@H](N2C=NC3=C2N=CN=C3N)[C@H](O)[C@@H]1OP(=O)([O-])[O-].NC(=O)C1=CC=C[N+]([C@@H]2O[C@H](COP(=O)([O-])OP(=O)([O-])OC[C@H]3O[C@@H](N4C=NC5=C4N=CN=C5N)[C@H](OP(=O)([O-])[O-])[C@@H]3O)[C@@H](O)[C@H]2O)=C1
Status: approved, chemically balanced.

Literature: PMID:12482854
